cystathionine gamma-synthase
KEGG ortholog K01739
Symbol: metB
EC: 2.5.1.48

Reactions catalysed:
O-Succinyl-L-homoserine + H2O <=> 2-Oxobutanoate + Succinate + Ammonia (R00999)
O-Succinyl-L-homoserine + Hydrogen sulfide <=> L-Homocysteine + Succinate (R01288)
O-Acetyl-L-homoserine + Thiosulfate + Thioredoxin + H+ <=> L-Homocysteine + Sulfite + Thioredoxin disulfide + Acetate (R02026)
Cystathionine + Succinate <=> O-Succinyl-L-homoserine + L-Cysteine (R02508)
O-Acetyl-L-homoserine + L-Cysteine <=> L-Cystathionine + Acetate (R03217)
O-Succinyl-L-homoserine + L-Cysteine <=> L-Cystathionine + Succinate (R03260)
O-Phosphorylhomoserine + L-Selenocysteine <=> L-Selenocystathionine + Orthophosphate (R04944)
O-Acetyl-L-homoserine + L-Selenocysteine <=> L-Selenocystathionine + Acetate (R04945)
O-Succinyl-L-homoserine + L-Selenocysteine <=> L-Selenocystathionine + Succinate (R04946)

Pathways:
Cysteine and methionine metabolism (map00270)
Selenocompound metabolism (map00450)
Sulfur metabolism (map00920)
Metabolic pathways (map01100)
Biosynthesis of secondary metabolites (map01110)
Microbial metabolism in diverse environments (map01120)
Biosynthesis of amino acids (map01230)

Modules:
Methionine biosynthesis, aspartate => homoserine => methionine (M00017)

Functional classification:
Enzymes > 2. Transferases > 2.5  Transferring alkyl or aryl groups, other than methyl groups > 2.5.1  Transferring alkyl or aryl groups, other than methyl groups (only sub-subclass identified to date) > 2.5.1.48  cystathionine gamma-synthase

Genes in model organisms:
Saccharomyces cerevisiae (budding yeast): STR2, HSU1, YML082W
Arabidopsis thaliana (thale cress): AT1G33320, MTO1
Escherichia coli K-12 MG1655: metB
Bacillus subtilis subsp. subtilis 168: yjcI
Schizosaccharomyces pombe (fission yeast): met3
Mycobacterium tuberculosis H37Rv: metB

Cross-references:
COG: COG0626
GO: 0003962

References:
Clausen T et al. Crystal structure of Escherichia coli cystathionine gamma-synthase at 1.5 A resolution. EMBO J 17:6827-38 (1998) PMID:9843488
